MNXR121596: reaction in the MetaNetX namespace

Reaction: UDP-solosamine + H(+) + ADP + phosphate = 2-oxoglutarate + ATP + UDP-4-amino-4,6-dideoxy-N-acetyl-beta-L-altrosamine
Mass and charge balanced.
Compounds:
- UDP-solosamine (MNXM1100559; chebi:232305), C22H29N4O19P2, charge -3, SMILES CC(=O)N[C@H]1[C@@H](OP(=O)([O-])OP(=O)([O-])OC[C@H]2O[C@@H](N3C=CC(=O)NC3=O)[C@H](O)[C@@H]2O)O[C@@H](C)[C@H](NC(=O)CCC(=O)C(=O)[O-])[C@@H]1O
- H(+) (MNXM1; mnx:PROTON), H, charge 1, SMILES [H+]
- ADP (MNXM40333; chebi:456216), C10H12N5O10P2, charge -3, SMILES NC1=NC=NC2=C1N=CN2[C@@H]1O[C@H](COP(=O)([O-])OP(=O)([O-])[O-])[C@@H](O)[C@H]1O
- phosphate (MNXM9; chebi:43474), HO4P, charge -2, SMILES [H]OP(=O)([O-])[O-]
- 2-oxoglutarate (MNXM1368744; chebi:16810), C5H4O5, charge -2, SMILES O=C([O-])CCC(=O)C(=O)[O-]
- ATP (MNXM3; chebi:30616), C10H12N5O13P3, charge -4, SMILES NC1=NC=NC2=C1N=CN2[C@@H]1O[C@H](COP(=O)([O-])OP(=O)([O-])OP(=O)([O-])[O-])[C@@H](O)[C@H]1O
- UDP-4-amino-4,6-dideoxy-N-acetyl-beta-L-altrosamine (MNXM4126; chebi:63389), C17H27N4O15P2, charge -1, SMILES CC(=O)N[C@H]1[C@@H](OP(=O)([O-])OP(=O)([O-])OC[C@H]2O[C@@H](N3C=CC(=O)NC3=O)[C@H](O)[C@@H]2O)O[C@@H](C)[C@H]([NH3+])[C@@H]1O
EC numbers: 6.3.2.M1

The same reaction in each source database:
- MetaCyc RXN-18325: ATP + UDP-4-amino-4,6-dideoxy-N-acetyl-beta-L-altrosamine + 2-oxoglutarate => UDP-solosamine + ADP + phosphate + H+
- Rhea 82783: UDP-4-amino-4,6-dideoxy-N-acetyl-beta-L-altrosamine + 2-oxoglutarate + ATP = UDP-solosamine + ADP + phosphate + H(+)
- ModelSEED rxn44257: ATP + 2-Oxoglutarate + UDP-4-amino-4,6-dideoxy-N-acetyl-beta-L-altrosamine = ADP + Phosphate + H+ + UDP-solosamine
